Equation: a N-(2-hydroxyacyl)sphing-4-enine + UDP-alpha-D-galactose = a 1-(beta-D-galactosyl)-2-(2-hydroxyacyl)sphing-4-enine + UDP + H(+)
Participants:
- a N-(2-hydroxyacyl)sphing-4-enine [2-(2-hydroxyacyl)sphingosine]: CHEBI:16456; formula C20H38NO4R, charge 0; SMILES [1*]C(O)C(=O)N[C@@H](CO)[C@H](O)/C=C/CCCCCCCCCCCCC
- UDP-alpha-D-galactose [UDP-α-D-galactose(2−)]: CHEBI:66914; formula C15H22N2O17P2, charge -2; SMILES O=c1ccn([C@@H]2O[C@H](COP(=O)([O-])OP(=O)([O-])O[C@H]3O[C@H](CO)[C@H](O)[C@H](O)[C@H]3O)[C@@H](O)[C@H]2O)c(=O)[nH]1
- a 1-(beta-D-galactosyl)-2-(2-hydroxyacyl)sphing-4-enine [1-(β-D-galactosyl)-2-(2-hydroxyacyl)sphingosine]: CHEBI:16994; formula C26H48NO9R, charge 0; SMILES [1*]C(O)C(=O)N[C@@H](CO[C@@H]1O[C@H](CO)[C@H](O)[C@H](O)[C@H]1O)[C@H](O)/C=C/CCCCCCCCCCCCC
- UDP [UDP(3−)]: CHEBI:58223; formula C9H11N2O12P2, charge -3; SMILES O=c1ccn([C@@H]2O[C@H](COP(=O)([O-])OP(=O)([O-])[O-])[C@@H](O)[C@H]2O)c(=O)[nH]1
- H(+) [hydron]: CHEBI:15378; formula H, charge 1; SMILES [H+]
Reaction SMILES (left to right): [1*]C(O)C(=O)N[C@@H](CO)[C@H](O)/C=C/CCCCCCCCCCCCC.O=C1C=CN([C@@H]2O[C@H](COP(=O)([O-])OP(=O)([O-])O[C@H]3O[C@H](CO)[C@H](O)[C@H](O)[C@H]3O)[C@@H](O)[C@H]2O)C(=O)N1>>[1*]C(O)C(=O)N[C@@H](CO[C@@H]1O[C@H](CO)[C@H](O)[C@H](O)[C@H]1O)[C@H](O)/C=C/CCCCCCCCCCCCC.O=C1C=CN([C@@H]2O[C@H](COP(=O)([O-])OP(=O)([O-])[O-])[C@@H](O)[C@H]2O)C(=O)N1.[H+]
Status: approved, chemically balanced.
Specific form of: an N-acylsphing-4-enine + UDP-alpha-D-galactose = a beta-D-galactosyl-(1<->1')-N-acylsphing-4-enine + UDP + H(+) (RHEA:13093)

Literature: PMID:5497154, PMID:5090043, PMID:5793706, PMID:15998297, PMID:9748263, PMID:7694285, PMID:7306007

Enzyme classification: EC 2.4.1.47, N-acylsphingosine galactosyltransferase
Gene Ontology function: GO:0003851 N-acylsphingosine galactosyltransferase activity
Cross-references: MetaCyc 2.4.1.45-RXN; KEGG R04322
Rhea entry RHEA:10856.
